Emerging role of alternative splicing of CRF1 receptor in CRF signaling
Emerging role of alternative splicing of CRF1 receptor in CRF signaling. Michał A. Ẓmijewski, et al. Acta Biochim Pol. ;57(1):1-13. PMC2883312, F4

Ligand binding to CRF1 receptor activates at least three Gα subunits (αs, αi and αq) of G-protein resulting in stimulation cAMP production by adenylate cyclase (AC) with subsequent cAMP-induced phosphorylation of CREB and activation of the cAMP-responsive element (CRE). Mobilization of calcium (Ca+2) results in activation of the calcium-responsive element (CARE). Activation of AP-1 can also trigger the mitogen-activated protein kinase (MAPK) pathway through protein kinase A (PKA). In addition, αq-mediated stimulation of phospholipase C results in IP3-driven activation of activator protein 1 (AP-1) dependent promoters. Downstream signaling from CRF1 receptor regulates expression of several genes including POMC, several interleukins, involucrine and cytokeratin 14. The phenotypic effects of stimulation include: stimulation of differentiation, steroidogenesis, melanogenesis and release of arachidonic acid. CRF inhibits cell division and regulates immune response. See text and citations within for details.

Candidate Homo sapiens genes, from OCR of the figure and alias matching: ADCY3, ADCY8, CREB3, PLCD4, JUN, ADCY4, PLCZ1, ADCY9, PLCG2, ADCY1, CRHR1, FOSL1, CREB1, ATF2, PRKAR2B, ADCY5, FOS, FOSB, JUNB, PLCD3, JUND, ADCY2, PRKACB, PRKAR2A, MAPK14, ADCY6, ADCY7, FOSL2, CREM, ADCY10, PLCB2, CREB3L3, PLCD1, PLCG1, PRKACA, PRKAR1A, PRKAR1B, CREB5, PRKACG, PLCB1, PLCB3, MAPK8, CREB3L4, MAPKAP1, MAPK1, PLCB4, CREB3L2, MAPK13, ATF1, MAPK3, CREB3L1, MAPK12, PLCE1, MAPK10, MAPK11, MAPK9
